Ketorolac
Danio rerio, Comparative Toxicogenomics Database, MeSH D020910

Ketorolac results in decreased expression of mRNA:
- fabp10a (PMID 25663337)

Effects on cell and tissue processes:
- Ketorolac affects embryonic organ development, in Embryo, Nonmammalian, Spine (PMID 25663337)
- Ketorolac results in increased heart contraction, in Embryo, Nonmammalian (PMID 25663337)
